Reaction: Hydrogen oxide (MNXM1108316) + Fe(3+) (MNXM1370984) + H2O (WATER) = Fe(2+) (MNXM1370983) + H(+) (MNXM1) + H2O2 (MNXM732620)
Mass and charge balanced.
Compounds:
- Hydrogen oxide (MNXM1108316; seedM:cpd17154), HO, charge 0, SMILES [H]O
- Fe(3+) (MNXM1370984; chebi:29034), Fe, charge 3, SMILES [Fe+3]
- H2O (WATER; mnx:WATER), H2O, charge 0, SMILES [H]O[H]
- Fe(2+) (MNXM1370983; chebi:29033), Fe, charge 2, SMILES [Fe+2]
- H(+) (MNXM1; mnx:PROTON), H, charge 1, SMILES [H+]
- H2O2 (MNXM732620; chebi:16240), H2O2, charge 0, SMILES [H]OO[H]

The same reaction in each source database:
- ModelSEED: H2O2 + H+ + Fe+2 = H2O + Fe+3 + Hydrogen oxide

Names: Fenton reaction; RXN-12540.c

Source identifiers: ModelSEED rxn22983
MetaNetX MNXR191516
